TreR regulon
Photobacterium profundum SS9, RegPrecise 3

Biological process: Trehalose utilization
Effector: Trehalose-6-phosphate
Regulator family: LacI
Regulator locus tag: PBPRA1223
Regulog: TreR - Vibrionales
Regulator type: Transcription factor
Regulation mode: repressor
Size: 2 genes in 1 operons
Method: comparative genomics reconstruction; positions are relative to the first gene's start codon

Regulated operons:
- treB-treC. Sites: TTATGGGAATGTTCCCATTT at -134 (score 6.6); TATTGGGAATGTTCCCATTG at -78 (score 5.9). Genes: treB (PBPRA1224): PTS system, trehalose-specific IIB component (EC 2.7.1.69) / PTS system, trehalose-specific IIC component (EC 2.7.1.69); treC (PBPRA1225): Trehalose-6-phosphate hydrolase (EC 3.2.1.93).
